quercetin diglycoside biosynthesis (pollen-specific)

Organisms with evidence: Petunia x hybrida
Source: PlantCyc 17.0

Reactions in order:
1. UDP-α-D-galactose + quercetin => quercetin 3-O-β-D-galactoside + UDP + H+ (EC 2.4.1.234; RXN-14109)
   enzyme: quercetin 3-O-β:-D-galactosyltransferase [Petunia x hybrida], encoded by F3GalTase; inhibited by 2-(3-benzoylphenyl)-3,5,7-trihydroxychromen-4-one; evidence: PMID 10567367. Note: An enzyme catalyzing the galactosylation of flavonols was identified in pollen of Petunia x hybrida. The protein was purified, subjected to proteolytic digestion and the obtained peptides used for N-terminal sequencing. The sequences were utilized searching a Petunia pollen cDNA library. The cDNA encoding the flavonol galactosyltransferase (F3GalTase) was identified, cloned and recombinant expressed in Escherichia coli. The F3GalTase was shown to catalyze the forward and reverse reaction with comparable efficiency in dependence of the catalyzing conditions such as pH and substrate availability. F3GalTase catalyzed the formation of kaempferol 3-O-β-D-galactoside from kaempferol and quercetin 3-galactoside from quercetin accepting only UDP-α-D-galactose as sugar donor. The recombinant enzyme was likewise efficient in catalyzing the reverse reaction, i.e. the formation of kaempferol from kaempferol 3-O-β-D-galactoside and quercetin from quercetin 3-galactoside when UDP was provided as sugar acceptor. The recombinant enzyme catalyzed both steps with exceptional high efficiency and attained almost virtual catalytic perfection. The F3GalTase was invariably expressed in the pollen indicating its essential role in modifying flavonols for pollen fertility and tube growth.
2. UDP-α-D-glucose + quercetin 3-O-β-D-galactoside => quercetin 3-O-β-D-glucosylgalactoside + UDP (EC 2.4.1; RXN-14110)
   enzyme: quercetin 3-O-β-D-galactoside-2"-O-glucosyltransferase [Petunia x hybrida], gene not recorded (protein flavonol 3-O-β-D-galactoside-2"-O-glucosyltransferase); inhibited by Zn2+, Cu2+; evidence: PMID 7630971. Note: The enzymatic activity catalyzing the glucosylation of flavonol 3-O-galactosides in the 2"-position was identified in cell-free pollen extracts of CMF (conditional male fertility) and wild type Petunia x hybrida. The flavonol 3-O-β-D-galactoside-2"-O-glucosyltransferase (F3Gal2"GT) catalyzed the formation of the pollen-specific diglycosides kaempferol 3-O-β-D-glucosylgalactoside and quercetin 3-O-β-D-glucosylgalactoside from kaempferol 3-O-β-D-galactoside and quercetin 3-galactoside, respectively. There is some indication that the F3Gal2"GT might be membrane associated because activity could only be retained when using the detergent Triton X-100 in the cell-free pollen extract. Fluorescence microscopy indicated that the formed flavonol diglycosides accumulate in the pollen cytoplasm.

Genes (1): F3GalTase

Identifier: PWY-7192
Pathway class: Flavonol Biosynthesis
Linked pathways: quercetin -> flavonol biosynthesis
Expected taxonomic range: Magnoliopsida
References: PMID 12244218, 7630971, 12231878, 11607312, 10567367

Summary:
Male fertility in Petunia has been found to be linked to the formation of specific flavonols that only occur and accumulate in the gametophyte of the plant [PMID 12244218]. The flavonol diglycosides kaempferol 3-O-β-D-glucosylgalactoside and quercetin 3-O-β-D-glucosylgalactoside are the only flavonoids found in wild-type Petunia x hybrida pollen [PMID 7630971]. Conditional male fertility (CMF) observed in plants with suppressed chalcone synthase gene expression describes a condition where viable pollen are formed but are unable to germinate and start tube growth. The anthers of such plants are devoid of the flavonol diglycosides found in wild-type plants. The arrested development can be rescued by adding external flavonols, i.e. kaempferol and quercetin which restores the normal development of the pollen [PMID 12231878]. The biochemical complementation overcomes the self-cross blockage in the pollen and is working at very low, micromolar concentrations of the flavonols [PMID 11607312]. Two enzyme activities have been found which in a sequential manner glycosylate the aglycones to form the corresponding flavonol-3-O-glucosylgalactoside. The flavonol 3-O-galactosyltransferase (F3GalTase) catalyzing the formation of flavonol 3-O-galactosides has been identified in Petunia pollen, cloned and recombinant expressed in Escherichia coli. The recombinant F3GalTase shows remarkable high catalytic activities in both the forward and reverse direction and comes close to virtual catalytic perfection [PMID 10567367]. It had been previously shown that F3GalTase precedes the glucosylation step which completes the flavonol-3-O-glucosylgalactoside biosynthesis in pollen. The flavonol 3-O-galactoside-2"-O-glucosyltransferase (F2"GT) only acts on either quercetin 3-galactoside (this pathway) or kaempferol 3-O-β-D-galactoside (see kaempferol diglycoside biosynthesis (pollen-specific)) producing the flavonol glucosylgalactoside which have been shown to accumulate in the pollen cytoplasm [PMID 7630971]. Based upon the experimental data a model for the reproductive role of the pollen-specific flavonol glucosylgalctoside biosynthesis was suggested [PMID 7630971]. It was proposed that the flavonol aglycone formation is compartmentally separated from the flavonol glucosylgalactoside biosynthesis. The flavonol aglycones are produced in the tapetum and internalized through an unknown mechanism in the pollen where they are glycosylated to form the flavonol glucosylgalactoside. Through this process the polar, chemical active and smaller molecules are converted to bulkier, chemical less active and more water-soluble molecules. Either the flavonol galactosyltransferase and/or the flavonol 3-galactoside glucosyltransferase [PMID 7630971] are associated in a way with the pollen membrane to further the uptake of the flavonol aglycones. The flavonol glucosylgalctosides are then formed and accumulate in the pollen cytoplasm. The dual activity of the flavonol 3-O-β-D-galactosyltransferase might be responsible to maintain an enzymatically controlled pool of pollen reproduction active flavonols and pollen reproduction inactive flavonol diglycosides. However, this model does not solve the findings that neither flavonol aglycones (the active principle) nor flavonol 3-O-galactosides can be found in wild-type Petunia pollen. It cannot be ruled out at this point that despite of the lack of experimental evidence the flavonol glucosylgalactosides are the active components for pollen fertility or trigger an unknown signal to initiate this process. Hence, further research is necessary to resolve the remaining problems.
